Pathway figure: Action of NAE1 inhibitors (MLN4924), downstream E2-binding enzyme-related inhibitors, and their combination with platinum-based drugs or the immune checkpoint inhibitor PD-L1
Paper: The role of neddylation in colorectal cancer and its therapeutic potential. Chen Mi, et al. Discov Oncol. 2026 Dec;17(NA). PMC12816487, F7
Text mining of the figure suggests these Homo sapiens genes: RBX1, UBE2M, BAX, RPL11, UBA3, UBE2F, E2F1, DDB2

Caption: Mechanism of action of NAE1 inhibitors (MLN4924), downstream E2-binding enzyme-related inhibitors, and their combination with platinum-based drugs or the immune checkpoint inhibitor PD-L1. The schematic summarizes the effects of the NAE1 inhibitor MLN4924 on CRL activity, UBE2M/UBE2F-dependent neddylation pathways, and its combination with platinum-based chemotherapeutic agents, topoisomerase I inhibitors, and PD-L1 immune checkpoint blockade. Created with BioGDP.com [51]
